MNXR104658: EX s LPAREN e RPAREN

Reaction: sulfur [side 1] = sulfur [side 2]
Mass and charge balanced. Transport between compartments.
Compounds:
- sulfur (MNXM1107418; chebi:26833), S, charge 0, SMILES S

The same reaction in each source database:
- BiGG EX_s_e (EX s LPAREN e RPAREN): Sulfur [model boundary] = Sulfur [extracellular]
- BiGG St (Sulfur diffusion): Sulfur [cytosol] = Sulfur [extracellular]
- ModelSEED rxn10605 (sulfur diffusion; St): S [outside] = S [inside]
